Sfxn2 (MGI:MGI:2137678)
GO-CAM causal activity model. Organism: Mus musculus.

Other statements:
- Sfxn2 (located in mitochondrial inner membrane) [high throughput direct assay: PMID 12865426]
- Sfxn2 (located in mitochondrion (part of brain)) [high throughput direct assay: PMID 14651853]
- Sfxn2 (located in mitochondrion (part of liver)) [high throughput direct assay: PMID 14651853]
- Sfxn2 (located in mitochondrion (part of metanephros)) [high throughput direct assay: PMID 14651853]
- Sfxn2 (located in mitochondrion) [high throughput direct assay: PMID 18614015]